EC 2.1.1.82: 3-methylquercetin 7-O-methyltransferase

Other names: 3-methylquercitin 7-O-methyltransferase; 7-OMT; flavonol 7-methyltransferase; flavonol 7-O-methyltransferase
Class: Transferases (EC 2.-.-.-) > Transferring one-carbon groups (EC 2.1.-.-) > Methyltransferases (EC 2.1.1.-)
Reaction catalysed:
- 3',4',5,7-tetrahydroxy-3-methoxyflavone + S-adenosyl-L-methionine = 3',4',5-trihydroxy-3,7-dimethoxyflavone + S-adenosyl-L-homocysteine + H(+)
Rhea reactions: 3',4',5,7-tetrahydroxy-3-methoxyflavone + S-adenosyl-L-methionine = 3',4',5-trihydroxy-3,7-dimethoxyflavone + S-adenosyl-L-homocysteine + H(+) (RHEA:16181)
Comments:
- Involved with EC 2.1.1.76 and EC 2.1.1.83 in the methylation of quercetin to 3,7,4'-trimethylquercetin in Chrysosplenium americanum.
- Does not act on flavones, dihydroflavonols, or their glucosides.
Pathways recorded on its proteins:
- Flavonoid metabolism (2)

Swiss-Prot proteins (2 in 2 organisms):
- Solanum habrochaites (Wild tomato) (Lycopersicon hirsutum): MOMT2 (F2YTN5)
- Solanum lycopersicum (Tomato) (Lycopersicon esculentum): MOMT2 (A0A3Q7GYG2)
